Candidate Homo sapiens genes, from OCR of the figure and alias matching: GNB1, GNB2, GNB5, DDIT4, GNB4, STK24, CDC42, GNB3

Caption: Pheromone (α factor) binds to a G-protein coupled receptor (Ste2). Binding promotes dissociation of the heterotrimeric G protein into Gα and Gβγ. Free Gβγ initiates downstream signaling by forming a complex with the scaffold protein Ste5 at the plasma membrane, as well as the small GTPase Cdc42, the adaptor protein Ste50 and the kinase Ste20. Ste5 further recruits the MAPK cascade members, Ste11, Ste7 and Fus3. Once this complex forms, Ste20 phosphorylates and activates Ste11; Ste11 then phosphorylates and activates Ste7; Ste7 phosphorylates and activates the MAPK Fus3. Dashed arrows indicate phosphorylation of proteins involved in the pheromone response shown here; solid arrows show connections to the high osmolarity response pathway, filamentation pathway, cell cycle control and polarized growth. Ste11 also participates in the hyper-osmotic response and the filamentation MAPK pathways, and Ste7 also participates in the filamentation pathway. Active Fus3 executes the different cellular responses to pheromone by phosphorylating and activating the transcriptional complex of Ste12, Dig1 and Dig2 to express the pheromone responsive target genes. In addition to transcriptional activation, Fus3 also arrests the cell cycle and initiates polarized growth. Figure omits other phosphorylation events and feedback. Phosphorylation events on the proteins Ste50, Dig1 and Ste12 (shaded in black) are the focus of this work.
Paper: Assigning Quantitative Function to Post-Translational Modifications Reveals Multiple Sites of Phosphorylation That Tune Yeast Pheromone Signaling Output. David Pincus, et al. PLoS One. 2013;8(3):e56544. PMC3595240, F1
Pathway figure: Assigning Quantitative Function to Post-Translational Modifications Reveals Multiple Sites of Phosphorylation That Tune Yeast Pheromone Signaling Output
